MNXR173340: R03569

Reaction: 2 a reduced ferredoxin [iron-sulfur] cluster (MNXM169) + 2 H(+) (MNXM1) + O2 (MNXM735438) + toluene (MNXM889) = 2 an oxidized ferredoxin [iron-sulfur] cluster (MNXM178) + 4-methylphenol (MNXM828) + H2O (WATER)
Mass and charge balanced.
EC numbers: 1.14.15.-

The same reaction in each source database:
- ModelSEED rxn15411 (R03569): H2O + p-Cresol + 2 Oxidizedferredoxin = O2 + 2 H+ + Toluol + 2 Reducedferredoxin
